The regulatory network of the DEGs is identified by co-expression, GO and pathway analysis
KLHL21, a novel gene that contributes to the progression of hepatocellular carcinoma. Lei Shi, et al. BMC Cancer. 2016;16:815. PMC5073891, F2

The regulatory network of the DEGs is identified by co-expression, GO and pathway analysis. Each node corresponds to a gene, and a pair of nodes is connected with an edge if there is a significant co-expression relationship between them. Red: up-regulated genes; Green: down-regulated genes
